threo-3-hydroxy-L-aspartate ammonia-lyase
Rhea reaction RHEA:12424

Enzyme classification: EC 4.3.1.16, threo-3-hydroxy-L-aspartate ammonia-lyase
Equation: (3S)-3-hydroxy-L-aspartate = oxaloacetate + NH4(+)
Left side:
- (3S)-3-hydroxy-L-aspartate [(3S)-3-hydroxy-L-aspartate(1−)]: CHEBI:57251; formula C4H6NO5, charge -1; SMILES [NH3+][C@H](C(=O)[O-])[C@H](O)C(=O)[O-]
Right side:
- oxaloacetate [oxaloacetate(2−)]: CHEBI:16452; formula C4H2O5, charge -2; SMILES O=C([O-])CC(=O)C(=O)[O-]
- NH4(+) [ammonium]: CHEBI:28938; formula H4N, charge 1; SMILES [NH4+]
Reaction SMILES (left to right): [NH3+][C@H](C(=O)[O-])[C@H](O)C(=O)[O-]>>O=C([O-])CC(=O)C(=O)[O-].[H][N+]([H])([H])[H]
Status: approved, chemically balanced.
Gene Ontology function: GO:0030848 threo-3-hydroxyaspartate ammonia-lyase activity
Cross-references: MetaCyc 4.3.1.16-RXN; KEGG R05758

Enzymes curated in Swiss-Prot (2 proteins, 2 organisms):
- Pseudomonas sp: thadh, L-threo-3-hydroxyaspartate ammonia-lyase (A4F2N8; experimental; PMID:10481099, PMID:19193709)
- Saccharomyces cerevisiae (strain ATCC 204508 / S288c) (Baker's yeast): SRY1, L-threo-3-hydroxyaspartate ammonia-lyase (P36007; experimental; PMID:12951240)

Literature: PMID:12951240, PMID:10481099
